# PSMG4
Organism: Homo sapiens
Identifier: Q5JS54
Protein name: Proteasome assembly chaperone 4

Regulation collected from pathway and interaction resources:
Binding partners, no direction known: PSMG3 [BioGRID, HINT; PMID 28263418, 17707236, 35271311, 38600324]

Intercellular roles and location: intracellular